Operon: trpR
Species: Escherichia coli K-12 MG1655
Database: RegulonDB 14.5
Location: 4632760-4633086, forward strand
Promoter sequences: the transcription start is the capital letter

Genes in order:
1. trpR (b4393): DNA-binding transcriptional repressor TrpR

Transcription units:
- trpR, from promoter trpRp (sigma70), start -56 from trpR, sequence gccacggaatggggacgtcgttactgatccgcacgtttatgatatgctatcgtactctttAgcgagtacaaccgggggagg; repressed by TrpR-L-tryptophan; ends at a mapped terminator. Weak evidence, PMID 7012834, 3315853, 3050131.
